2'-O-all-cis-5,9,12-octadecatrienoyl-sulfoquinovosyldiacylglycerol (2'-18:3(5,9,12)/18:1(9Z)/16:0) (cpd30179) in ModelSEED biochemistry

Formed in:
- pinolenyl-coa + Sulfoquinovosyldiacylglycerol (1-(9Z)-octadecenoyl,2-hexadecanoyl, 18:1(9Z)/16:0) <=> CoA + 2'-O-all-cis-5,9,12-octadecatrienoyl-sulfoquinovosyldiacylglycerol (2'-18:3(5,9,12)/18:1(9Z)/16:0) (rxn35087)
Consumed in:
- 2 NADH + O2 + 2 H+ + 2'-O-all-cis-5,9,12-octadecatrienoyl-sulfoquinovosyldiacylglycerol (2'-18:3(5,9,12)/18:1(9Z)/16:0) <=> 2 H2O + 2 NAD + 2'-O-all-cis-5,9,12-octadecatrienoyl-sulfoquinovosyldiacylglycerol (2'-18:3(5,9,12)/18:2(9Z,12Z)/16:0) (rxn34867)